N-hydroxy-L-leucine (cpd45821) in ModelSEED biochemistry

formula C6H12NO3, charge -1, mass 146.166; SMILES CC(C)C[C@H](NO)C(=O)[O-]; InChIKey HJEXNFCNNXWHLC-YFKPBYRVSA-M

MetaCyc CPD-22531

Formed in:
- O2 + L-Leucine + Reduced flavin <=> H2O + 2 H+ + Flavin + N-hydroxy-L-leucine (rxn58210)
Consumed in:
- O2 + Reduced flavin + N-hydroxy-L-leucine <=> H2O + H+ + Flavin + N,N-dihydroxy-L-leucine (rxn57591)